A KEGG ortholog group

Pathways
Hippo signaling pathway (map04390)
Tight junction (map04530)
Human papillomavirus infection (map05165)

Name of this ortholog: InaD-like protein
KEGG ortholog K06092
Symbol: INADL, PATJ

Genes in model organisms
Homo sapiens (human): PATJ
Mus musculus (house mouse): Patj
Rattus norvegicus (rat): Patj
Danio rerio (zebrafish): patj

References
Philipp S and Flockerzi V. Molecular characterization of a novel human PDZ domain protein with homology to INAD from Drosophila melanogaster. FEBS Lett 413:243-8 (1997) PMID:9280290
